Relations of Homo sapiens GAS2L3 in Comparative Toxicogenomics Database, through Pathway Commons
Gene-to-gene relations here were derived automatically, often by joining two papers through a shared chemical. They need not mean that one gene acts on the other.

GAS2L3 has its expression controlled by TGFB1 [PMID 30165855].
GAS2L3 is affected by 17beta-estradiol [PMID 19167446, 30165855]; 2-palmitoylglycerol [PMID 37199045]; Dasatinib [PMID 20579391]; Enterolactone [PMID 19167446]; FR900359 [PMID 37730182]; N(alpha)-methyl-L-tryptophan [PMID 31054353]; N-Nitrosopyrrolidine [PMID 32234424]; Resveratrol [PMID 19167446]; aristolochic acid A [PMID 33212167]; azathioprine [PMID 22623647]; benzene [PMID 19162166]; benzo[a]pyrene [PMID 20064835, 21632981, 27901495]; benzo[a]pyrene diol epoxide I [PMID 19150397, 20018196, 20382639]; cadmium atom [PMID 24376830, 35301059]; calcitriol [PMID 21592394]; cisplatin [PMID 27392435]; coumestrol [PMID 19167446]; cyclosporin A [PMID 19770486, 20106945, 21632981]; doxorubicin [PMID 29803840]; formaldehyde [PMID 23649840]; lead(0) [PMID 28903495]; paracetamol [PMID 22230336, 25458485]; perfluorononanoic acid [PMID 32588087]; progesterone [PMID 21795739]; propanal [PMID 26079696].
GAS2L3 is affected by quercetin [PMID 21632981]; rotenone [PMID 29955902]; sodium dodecyl sulfate [PMID 31734321]; sunitinib [PMID 31533062]; temozolomide [PMID 31758290]; testosterone [PMID 21592394]; urethane [PMID 28818685]; valproic acid [PMID 29154799].